Schematic diagram of the Sho1-dependant branch of the yeast high osmolarity glycerol (HOG) pathway as a model system for analysis of short linear motif function in signal transduction
Short linear motifs in intrinsically disordered regions modulate HOG signaling capacity. Bob Strome, et al. BMC Syst Biol. 2018;12:75. PMC6029073, F1

Schematic diagram of the Sho1-dependant branch of the yeast high osmolarity glycerol (HOG) pathway as a model system for analysis of short linear motif function in signal transduction. Upon exposure to high osmolarity, the SH3 domain of the membrane-bound osmosensor Sho1 binds to PXXP motif in the MAPK kinase (MAPKK) Pbs2, initiating a phosphorylation cascade (grey arrows) that culminates in phosphorylation of the MAPK Hog1. Activated Hog1-P then accumulates inside the nucleus and initiates a complex transcriptional response in order to re-establish homeostasis within the cell. A Hog1-responsive promoter driving yeGFP reporter expression was used to quantify pathway activity for a series of deletions in predicted short linear motifs in pathway components – deleted residues shown in ovals for each module

Automatic matches of the figure's words to Homo sapiens gene names (unchecked): CDC42, NUP133, ST11
